Pathway: dimethylallyl diphosphate biosynthesis
Organism: Camptotheca acuminata (Happy tree)

Class: Isoprenoid biosynthesis

Sub-pathway: dimethylallyl diphosphate from isopentenyl diphosphate
Step 1 of 1: Isopentenyl-diphosphate Delta-isomerase I, gene IPI1, UniProt O48964, EC 5.3.3.2
  isopentenyl diphosphate = dimethylallyl diphosphate [RHEA:23284]
  Cofactors: Mg(2+)
Step 1 of 1: Isopentenyl-diphosphate Delta-isomerase II, gene IPI2, UniProt O48965, EC 5.3.3.2
  isopentenyl diphosphate = dimethylallyl diphosphate [RHEA:23284]
  Cofactors: Mg(2+)
  Function: Catalyzes the 1,3-allylic rearrangement of the homoallylic substrate isopentenyl (IPP) to its highly electrophilic allylic isomer, dimethylallyl diphosphate (DMAPP).
